A biochemical reaction

Equation
Adonixanthin + 2 Reduced acceptor + 2 Oxygen <=> Astaxanthin + 2 Acceptor + 3 H2O

Compounds
  H2O (C00001, H2O)
  Oxygen (C00007, O2)
  Acceptor (C00028)
  Reduced acceptor (C00030)
  Astaxanthin (C08580, C40H52O4)
  Adonixanthin (C15968, C40H54O3)

Substrate-product pairs
  Astaxanthin / Adonixanthin (RC01991)

Pathways
  Carotenoid biosynthesis (map00906)
  Metabolic pathways (map01100)
  Biosynthesis of secondary metabolites (map01110)

The reaction described above: adonixanthin,donor:oxygen oxidoreductase (astaxanthin-forming)
KEGG reaction R07573

Enzymes
  zeaxanthin 4-ketolase (EC 1.14.99.64)

Orthologs
  beta-carotene/zeaxanthin 4-ketolase (crtW, BKT, K09836)

Comment
  beta-carotene ketolase(crtW)

Cross-references
  RHEA: 56775
